A KEGG ortholog group

[Functional classification]
KEGG Orthology (KO) > Brite Hierarchies > Protein families: genetic information processing > Transcription factors
Transcription factors > Eukaryotic type > Zinc finger > Cys2His2 others

The ortholog described above: myeloid zinc finger protein 1
KEGG ortholog K09221
Symbol: MZF1

[Genes in model organisms]
Homo sapiens (human): MZF1
Mus musculus (house mouse): Mzf1
Rattus norvegicus (rat): Mzf1

[References]
Gaboli M et al. Mzf1 controls cell proliferation and tumorigenesis. Genes Dev 15:1625-30 (2001) doi:10.1101/gad.902301
